Involvement of TIR domain-containing adaptors in TLR signaling pathways
Role of TLRs as signaling cascades to combat infectious diseases: a review. Md. Salauddin, et al. Cell Mol Life Sci. 2025 Dec;82(1). PMC11923325, F3

Involvement of TIR domain-containing adaptors in TLR signaling pathways. MyD88, or myeloid differentiation primary response protein 88, is an adaptor molecule that contains the Toll/interleukin-1 (IL-1) receptor (TIR) domain. This adaptor mediates the Toll-like receptor (TLR)-signaling pathway, which in turn activates IRAKs, IL-1-receptor-associated kinases, and TRAF6, or the tumor necrosis factor receptor (IKK) complex, which is composed of IKK-α, IKK-β, and IKK-γ (also known as IKK1, IKK2, and nuclear factor-κB (NF-κB) essential modulator, NEMO, respectively), is activated upon the activation of related factor 6. TLR1, TLR2, TLR4, TLR5, TLR6, TLR7, and TLR9 all employ this pathway to liberate NF-κB from its inhibitor, allowing it to enter the nucleus and produce inflammatory cytokines. Through TLR2 and TLR4, the MyD88-dependent signaling pathway is mediated by TIR domain-containing adaptor protein (TIRAP), another TIR domain-containing adaptor protein. On the other hand, MyD88 is not required for the TLR3- and TLR4-mediated activation of interferon (IFN)-regulatory factor 3 (IRF3) or the induction of IFN-β. The MyD88-independent route requires TRIF (TIR domain-containing adaptor protein producing IFN-β), a third TIR domain-containing adaptor. IRF3 is activated downstream of TRIF via the nontypical IKKs IKK-ε and TRAF family member-associated NF-κB activator (TANK)-binding kinase 1 (TBK1). TRAM, or TRIF-related adaptor molecule, is a fourth TIR domain-containing adaptor that is unique to the TLR4-mediated, MyD88-independent/TRIF-dependent pathway

Possible Homo sapiens genes, matched automatically to the figure's text: TLR7, TLR5, TLR9, TLR6, TLR1, TIRAP, MYD88, IRAK1, TRAF6, TLR2, CD14, TLR4, TLR3
